MNXR160676: Metabolism (Formation/Degradation) of PhetyrLys

Reaction: L-lysine (MNXM1364268) + L-phenylalanine (MNXM741664) + L-tyrosine (MNXM76) = Phenylalanyl-Tyrosinyl-Lysine (MNXM744847) + 2 H2O (WATER)
Mass and charge balanced.

The same reaction in each source database:
- BiGG PHETYRLYSr (Metabolism (Formation/Degradation) of PhetyrLys): L-Lysine + L-Phenylalanine + L-Tyrosine = 2 H2O H2O + Phenylalanyl-Tyrosinyl-Lysine
